Ndufb4 (MGI:MGI:1915444)
GO-CAM causal activity model. Organism: Mus musculus.

Annotated activities:
- Ndufb4 has no recorded molecular function [GO_REF:0000015]
Other statements:
- Ndufb4 (located in mitochondrial inner membrane) [PMID 12865426]
- Ndufb4 (located in mitochondrion) [PMID 18614015]